TAF5 (Homo sapiens): relations recorded in Comparative Toxicogenomics Database
Gene-to-gene relations here were derived automatically, often by joining two papers through a shared chemical. They need not mean that one gene acts on the other.

TAF5 has its state changed by OGA.
TAF5 is affected by 17beta-estradiol [PMID 19167446]; 2,3,7,8-tetrachlorodibenzodioxine [PMID 20106945, 21215274, 21632981]; Enterolactone [PMID 19167446]; Resveratrol [PMID 19167446, 23557933]; aflatoxin B1 [PMID 22100608]; all-trans-retinoic acid [PMID 33167477]; benzene [PMID 19162166]; benzo[a]pyrene [PMID 20106945, 21632981, 27901495]; benzo[a]pyrene diol epoxide I [PMID 20382639]; coumestrol [PMID 19167446]; cyclosporin A [PMID 25562108, 27989131]; disodium selenite [PMID 18175754]; enzyme inhibitor [PMID 23301498]; formaldehyde [PMID 20655997]; hydrogen peroxide [PMID 18951874]; ivermectin [PMID 32959892]; paracetamol [PMID 22230336, 33387578]; perfluorooctanoic acid [PMID 36326898]; quercetin [PMID 21632981]; silicon dioxide [PMID 25351596]; sunitinib [PMID 31533062]; troglitazone [PMID 19140230]; valproic acid [PMID 25979313, 29154799].